Organism: Escherichia coli K-12 MG1655
Source: EcoCyc 27.1

Steps:
1. GDP + a reduced thioredoxin => dGDP + an oxidized thioredoxin + H2O (EC 1.17.4.1)
   enzyme: GDP reductase, encoded by nrdB (b2235) + nrdA (b2234); evidence: experimental, PMID 357894. Note: Glutaredoxin may substitute for thioredoxin in the reaction.  The reduction of GDP by purified enzyme from Escherichia coli strain KK546 has been shown using a coupled spectrophotometric assay in which the oxidation of NADPH was measured [PMID 357894].
2. GDP + a reduced NrdH glutaredoxin-like protein => dGDP + an oxidized NrdH glutaredoxin-like protein + H2O (EC 1.17.4.1)
   enzyme: 2'-deoxyguanosine 5'-diphosphate:oxidized NrdH glutaredoxin-like protein oxidoreductase, encoded by nrdF (b2676) + nrdE (b2675); evidence: computational, experimental, PMID 7809142, 16771665
3. dGDP + ATP => dGTP + ADP (EC 2.7.4.6)
   enzyme: dGDP kinase, encoded by adk (b0474); evidence: experimental, PMID 8650159
   enzyme: dGDP kinase, encoded by ndk (b2518); evidence: computational, PMID 4364654. Note: This reaction was demonstrated using enzyme purified from Salmonella enterica serovar Typhimurium (Salmonella typhimurium) [PMID 4364654].
   follows step 1
4. formate + GTP + H+ => dGTP + CO2 + H2O (EC 1.1.98.6)
   enzyme: GTP reductase, encoded by nrdD (b4238); activated by dTTP; inhibited by dATP; Km GTP 400 µM; evidence: experimental, PMID 7929317, 7568012

Genes (10): nrdB, nrdA, nrdF, nrdE, adk, ndk, nrdD, trxC, trxA, nrdH

This is the pathway guanosine deoxyribonucleotides de novo biosynthesis II

Identifier: PWY-7222
Pathway class: Guanosine Deoxyribonucleotides De Novo Biosynthesis
Part of: superpathway of guanosine nucleotides de novo biosynthesis II
Linked pathways: GTP -> guanosine ribonucleotides de novo biosynthesis; GDP -> guanosine ribonucleotides de novo biosynthesis
